G protein beta-gamma dimer (GNB2, GNG2)
Homo sapiens, CORUM

Synonyms: GNG2-GNB2 complex
Functions: signal transduction; regulation of G protein-coupled receptor signaling pathway
Cell line: HEK 293T cells
Purification: affinity chromatography technology
Reference: PMID 19376773

Subunits (2):
- GNG2 (G protein subunit gamma 2): Guanine nucleotide-binding protein G(I)/G(S)/G(O) subunit gamma-2
- GNB2 (G protein subunit beta 2): Guanine nucleotide-binding protein G(I)/G(S)/G(T) subunit beta-2
